Caption: Schematic representation of the angiotensin II (Ang II) type 2 receptor (AT2R) protein phosphatase 2A (PP2A) AB55αC signaling pathway by which receptor activation with Compound-21 (C-21) inhibits Na+ reabsorption in the renal proximal tubule, increases cyclic GMP (cGMP) production, and induces natriuresis. Green arrows indicate stimulation; red arrows depict internalization and inactivation; red lines depict inhibition; blue arrows stand for effects on ion exchanges by Na+ transporters; broken arrows indicate impaired/reduced responses. In Wistar-Kyoto rats (WKY, left), AT2R activation by exogenous non-peptide agonist C-21 stimulates AT2R recruitment from intracellular sites to the apical plasma membranes of renal proximal tubule cells via PP2A-dependent signaling, reinforcing and sustaining the natriuretic response. AT2R activation via a PP2A AB55αC signaling pathway internalizes and inactivates major Na+ transporter molecules Na+-H+-exchanger-3 (NHE-3) and Na+-K+-ATPase (NKA), counterbalancing angiotensin II (Ang II) type-1 receptor (AT1R) actions to increase Na+ reabsorption by stimulating these transporters. In WKY, PP2A inhibition with calyculin A inhibits AT2R translocation, cGMP formation, and natriuresis. In spontaneously hypertensive rats (SHR, right) AT2Rs are defective resulting in markedly reduced apical plasma membrane translocation, failure to associate with and activate PP2A, and internalize and inactivate NHE-3 and NKA. Modified from Circ Res. 2022, doi:10.1161/CIRCRESAHA.121.319519 with permission.
Paper: Angiotensin Type-2 Receptors: Transducers of Natriuresis in the Renal Proximal Tubule. Robert M. Carey, et al. Int J Mol Sci. 2022 Feb;23(4):2317. PMC8877933, F2
Pathway figure: Angiotensin Type-2 Receptors: Transducers of Natriuresis in the Renal Proximal Tubule
